Oxct2b (MGI:MGI:2664115)
GO-CAM causal activity model. Organism: Mus musculus.

Annotated activities:
- Oxct2b acts causally upstream of or within generation of precursor metabolites and energy [PMID 11756565]
Other statements:
- Oxct2b (located in mitochondrion) [PMID 18614015]
- Oxct2b (located in motile cilium) [PMID 11756565]